Polypeptide chain elongation in Cryptococcus neoformans (strain H99 / ATCC 208821 / CBS 10515 / FGSC 9487) (Cryptococcus neoformans var. grubii serotype A)

Class: Protein biosynthesis

Member: Elongation factor 3, gene TEF3, UniProt J9VQZ9, EC 3.6.4.-
  ATP + H2O = ADP + phosphate + H(+) [RHEA:13065]
  Location: Cytoplasm, cytosol
  Evidence for the pathway: by similarity
